Organism: Homo sapiens
Source: Phospho.ELM

Substrates and sites (1):
- FADD (Fas associated via death domain): S194 RDLQNRSGAMSPMSWNSDAST; PMID 11034606, 10640736

Kinase or kinase group: HIPK3 (homeodomain interacting protein kinase 3)
